Pathway figure: TGFB family signaling pathway
Paper: Cell Signaling Pathway Reporters in Adult Hematopoietic Stem Cells. Jolanda. J.D. de Roo, et al. Cells. 2020 Oct;9(10):2264. PMC7599984, F3
Candidate Homo sapiens genes, from OCR of the figure and alias matching: SMAD2, SMAD3, SMAD5, SMAD1, SMAD4

Caption: TGF-β family signaling pathway. Schematic representation of the TGF-β family signaling pathway, displaying the TGF-β and BMP pathway. (Left side) TGF-β signaling is activated by TGF-β ligand binding to the TGF-β receptor complex composed out of type I and type II family receptors. SMAD2 and SMAD3 (R-SMADs) bind to the intracellular domain of the receptor complex with the aid of Smad Anchor for Receptor Activation (SARA). Type I receptor then phosphorylates the R-SMADs which causes them to dissociate from the receptor complex. The R-SMADs form separately a complex with co-SMAD4 and translocate to the nucleus to bind to the transcriptional activator CREB-binding protein (CBP) to initiate target gene expression. Inhibitory Smads (I-SMADs) can repress the R-SMADs from binding to co-SMAD4. (Right side) BMP signaling is activated by BMP ligand binding to the BMP receptor complex composed out of type I and type II family receptors. SMAD1, SMAD5, and SMAD8 (R-SMADs) bind to the intracellular domain of the receptor complex. Type I receptor phosphorylates the R-SMADs which causes them to dissociate from the receptor complex. The R-SMADs form separately a complex with co-SMAD4 and translocate to the nucleus to bind to the transcriptional activator CREB-binding protein (CBP) to initiate target gene expression. Inhibitory Smads (I-SMADs) can repress the R-SMADs from binding to co-SMAD4.
